CMP-N-acylneuraminate (cpd00783) in ModelSEED biochemistry

formula C19H26N4O16PR, charge -2, mass 598.0; SMILES *C(=O)N[C@H]1[C@H]([C@H](O)[C@H](O)CO)O[C@](OP(=O)([O-])OC[C@H]2O[C@@H](n3ccc(N)nc3=O)[C@H](O)[C@@H]2O)(C(=O)[O-])C[C@@H]1O

KEGG C01064

Formed in:
- CTP + N-Acylneuraminate <=> PPi + CMP-N-acylneuraminate (rxn01892, EC 2.7.7.43)
Consumed in:
- H2O + CMP-N-acylneuraminate <=> CMP + H+ + N-Acylneuraminate (rxn01891, EC 3.1.4.40)